Regulon: PedR regulon
Species: Trichodesmium erythraeum IMS101
Database: RegPrecise 3
Biological process: Photosynthesis; Carbon fixation
Effector: Trx, thioredoxin protein
Regulator family: LuxR
Regulator locus tag: Tery_2735
Regulog: PedR - Cyanobacteria
Regulator type: Transcription factor
Regulation mode: repressor (activator)
Size: 3 genes in 3 operons
Method: comparative genomics reconstruction; positions are relative to the first gene's start codon

Regulated operons:
- pedR. Site: AAGCAAATATACTT at -34 (score 5.2). Genes: pedR (Tery_2735): Thioredoxin status sensitive transcription regulator, LuxR family.
- chlB. Site: AGTTAAAAATACTT at -177 (score 4.1). Genes: chlB (Tery_3812): Light-independent protochlorophyllide reductase subunit B.
- ndhD2. Sites: AAGTATATATATTT at -103 (score 4.7); AAGTATTTGTGCTC at -20 (score 4.1). Genes: ndhD2 (Tery_3241): NADH dehydrogenase subunit.
